Organism: Homo sapiens

Regulation collected from pathway and interaction resources:
GATA2 (Endothelial transcription factor GATA-2) induces transcription of [this gene product] [ExTRI, NTNU.Curated, PAZAR, ReMap, DoRothEA confidence B; PMID 21666600]

Intercellular roles and location: cell surface, ecm, intracellular, plasma membrane, plasma membrane transmembrane, secreted, transmembrane, transmembrane predicted

Target: EMCN
Identifier: Q9ULC0
Protein name: Endomucin